Candidate Homo sapiens genes, from OCR of the figure and alias matching: LRP6, LRP5, APC, GSK3B, DKK1, CTNNB1, LEF1
Candidate Mus musculus genes, from OCR of the figure and alias matching: Lrp6, Lrp5, Apc, Gsk3b, Dkk1, Ctnnb1, Lef1

Caption: Normal Wnt signaling is characterized by 1. Wnt ligand binding to receptors and 2. activated downstream Wnt signaling causing expression of Wnt target genes such as DKK1. DKK1 is up-regulated in response to an increase in Wnt signaling and 3. serves as a negative regulator blocking Wnt ligand binding to receptor. 4. DKN-01 binds DKK1, preventing its ability to negatively regulate Wnt signaling, resulting in increased expression of Wnt target genes.
Paper: Sequential modulation of the Wnt/β-catenin signaling pathway enhances tumor-intrinsic MHC I expression and tumor clearance. Jhalak Dholakia, et al. Gynecol Oncol. ;164(1):170-180. PMC9105159, F1
Pathway figure: Wnt/Beta-catenin pathway modulation via DKK1 inhibition
